MNXR164304: reaction in the MetaNetX namespace

Reaction: CDP-L-ribitol (MNXM1092685) + a 3-O-[N-acetyl-beta-D-galactosaminyl-(1->3)-N-acetyl-beta-D-glucosaminyl-(1->4)-6-phospho-alpha-D-mannosyl)]-Ser/Thr-[protein] (MNXM744096) = CMP (MNXM1103302) + H(+) (MNXM1) + a 3-O-[Rbo5P-3-betaGalNAc-(1->3)-betaGlucNAc-(1->4)-(P6)-O-alphaMan]-Ser/Thr-[protein] (MNXM744038)
Mass and charge balanced.
EC numbers: 2.7.8

The same reaction in each source database:
- MetaCyc RXN-19400: CDP-ribitol + a 3-O-[N-acetyl-beta-D-galactosaminyl-(1->3)-N-acetyl-beta-D-glucosaminyl-(1->4)-6-phospho-alpha-D-mannosyl)]-Ser/Thr-[protein] => CMP + a 3-O-[Rbo5P-3-betaGalNAc-(1->3)-betaGlucNAc-(1->4)-(P6)-O-alphaMan]-Ser/Thr-[protein] + H+
